A KEGG ortholog group

## Reactions catalysed
  Acetyl-CoA + Propanoate <=> Acetate + Propanoyl-CoA (R00928)
  Lactoyl-CoA + Propanoate <=> (S)-Lactate + Propanoyl-CoA (R01449)
  Lactoyl-CoA + Acetate <=> (S)-Lactate + Acetyl-CoA (R05508)

## Pathways
  Pyruvate metabolism (map00620)
  Propanoate metabolism (map00640)
  Styrene degradation (map00643)
  Metabolic pathways (map01100)
  Microbial metabolism in diverse environments (map01120)

## Functional classification
  Enzymes > 2. Transferases > 2.8  Transferring sulfur-containing groups > 2.8.3  CoA-transferases > 2.8.3.1  this ortholog

The ortholog described above: propionate CoA-transferase
KEGG ortholog K01026
Symbol: pct
EC: 2.8.3.1

## Cross-references
  GO: 0018729

## References
  Selmer T et al. Propionate CoA-transferase from Clostridium propionicum. Cloning of gene and identification of glutamate 324 at the active site. Eur J Biochem 269:372-80 (2002) doi:10.1046/j.0014-2956.2001.02659.x
